Analysis of TRRAP as a Potential Molecular Marker and Therapeutic Target for Breast Cancer
Analysis of TRRAP as a Potential Molecular Marker and Therapeutic Target for Breast Cancer. Ji Wang, et al. J Breast Cancer. 2016 Mar;19(1):61-67. PMC4822108, F3

. Identification of molecular interactions of transformation/transcription domain-associated protein (TRRAP) from Ingenuity Pathway Analysis.

Text mining of the figure suggests these Homo sapiens genes: TELO2, VDR, BRD8, OFD1, CTNNB1, ING3, ESR1, TAL1, TP53, KAT2B, TRRAP, E2F1, ACTL6A, MYC, ENY2, TAF10, BRCA1, MAX, USP22, E2F4, SUPT3H, ATXN7
